# Prefoldin co-chaperone complex
Organism: Homo sapiens
Complex Portal accession: CPX-25767
Also called: Alternative PDRG1-containing Prefoldin complex; Prefoldin-like complex; Prefoldin-like module
Assembly: Heterohexamer

Multi-functional complex that plays a key role in proteostasis, acting as a co-chaperone to assist protein folding, assembly and stabilization. Prefoldin-like (PFDL) complex (this complex) and Prefoldin (PFDN, CPX-6149) are thought to interact with the PAQosome (CPX-6145) which is crucial for the stable assembly and maturation of large RNA-binding protein assemblies, and multiple phosphatidylinositol 3-kinase-related kinase (PIK3) complexes. Overexpression of prefoldins is associated with certain types of cancers.

Properties: Prefoldin-like complexes are made up of two classes of components: the 23kDa alpha subunits, (PFDN5, VBP1) characterised by two beta-hairpin loops connecting two coiled-coil domains and the 15kDa beta subunits (PDRG1, PFDN1, PFDN2, PFDN6), whose two coiled-coil domains are connected by one beta-hairpin loop. Typically, two-alpha PFDNs assemble with four-beta PFDNs to form at least two different hetero-hexamers in the cell.

Gene Ontology: protein folding chaperone (GO:0044183); protein stabilization (GO:0050821); protein folding (GO:0006457); protein folding chaperone complex (GO:0101031)

Components:
1. PFDN6 (Prefoldin subunit 6, UniProt O15212), 1 copy
2. PFDN1 (Prefoldin subunit 1, UniProt O60925), 1 copy
3. VBP1 (Prefoldin subunit 3, UniProt P61758), 1 copy
4. PFDN5 (Prefoldin subunit 5, UniProt Q99471), 1 copy
5. PDRG1 (p53 and DNA damage-regulated protein 1, UniProt Q9NUG6), 1 copy
6. PFDN2 (Prefoldin subunit 2, UniProt Q9UHV9), 1 copy

Evidence: biological system reconstruction evidence based on inference from background scientific knowledge used in manual assertion (ECO:0005547)
References: PMID 32699605, PMID 38532014, PMID 38498526, PMID 34761191